pantetheine kinase
EC 2.7.1.34
Class: Transferases > Transferring phosphorus-containing groups > Phosphotransferases with an alcohol group as acceptor
Systematic name: ATP:pantetheine 4'-phosphotransferase
Also called: pantetheine kinase (phosphorylating)

Reaction:
* ATP + pantetheine = ADP + pantetheine 4'-phosphate

Reactions in KEGG:
* ATP + Pantetheine <=> ADP + Pantetheine 4'-phosphate (R02971)

Substrates:
* ATP; pantetheine

Products:
* ADP; pantetheine 4'-phosphate

Pathways:
* Pantothenate and CoA biosynthesis (map00770)

History:
* EC 2.7.1.34 created 1961

References:
* NOVELLI GD. Enzymatic synthesis and structure of CoA. Fed Proc 12:675-81 (1953) PMID:13107738
